Source: MetaCyc pathway diagram

Processes:
1. a polycistronic tRNA precursor => a 5'-half-tRNA molecule with a 2',3'-cyclic phosphate end + a 3'-half-tRNA molecule with a 5'-OH end + a tRNA intron with a 2',3'-cyclic phosphate and a 5'-hydroxyl terminus
   catalysed by: tRNA-splicing endonuclease (YLR105C, YPL083C, YMR059W, YAR008W); tRNA-splicing endonuclease (tRNA-splicing endonuclease subunit Sen15, HsSen2, tRNA-splicing endonuclease subunit TSEN54, tRNA-splicing endonuclease subunit Sen34)
2. H2O + a 5'-half-tRNA molecule with a 2',3'-cyclic phosphate end => H+ + a 5' half-tRNA molecule with a 2' phosphate on its 3' end
3. a 3'-half-tRNA molecule with a 5'-OH end + ATP => ADP + H+ + a 3' half-tRNA molecule with a phosphate on its 5' end
4. a 5' half-tRNA molecule with a 2' phosphate on its 3' end + a 3' half-tRNA molecule with a phosphate on its 5' end + ATP => a 2'-phospho-[ligated tRNA] + diphosphate + AMP
5. NAD+ + a 2'-phospho-[ligated tRNA] => nicotinamide + Appr>p + a spliced tRNA
   catalysed by: YOL102C
6. Appr>p + H2O => ADP ribose 1''-phosphate + H+
   catalysed by: YGR247W [Golgi lumen]
7. H2O + ADP ribose 1''-phosphate => phosphate + ADP-D-ribose
   catalysed by: YBR022W (inhibited by ADP-D-ribose)

This is the pathway tRNA splicing I

Identifier: PWY-6689
